Tetrahydrofolate interconversion in Methanosphaerula palustris (strain ATCC BAA-1556 / DSM 19958 / E1-9c)

Class: One-carbon metabolism

Member: Bifunctional protein FolD, gene folD (Mpal_0744), UniProt B8GG34, EC 1.5.1.5, 3.5.4.9
  (6R)-5,10-methylene-5,6,7,8-tetrahydrofolate + NADP(+) = (6R)-5,10-methenyltetrahydrofolate + NADPH [RHEA:22812]
  (6R)-5,10-methenyltetrahydrofolate + H2O = (6R)-10-formyltetrahydrofolate + H(+) [RHEA:23700]
  Function: Catalyzes the oxidation of 5,10-methylenetetrahydrofolate to 5,10-methenyltetrahydrofolate and then the hydrolysis of 5,10-methenyltetrahydrofolate to 10-formyltetrahydrofolate.
  Evidence for the pathway: by sequence model
Member: Serine hydroxymethyltransferase, gene glyA (Mpal_0745), UniProt B8GG35, EC 2.1.2.1
  (6R)-5,10-methylene-5,6,7,8-tetrahydrofolate + glycine + H2O = (6S)-5,6,7,8-tetrahydrofolate + L-serine [RHEA:15481]
  Cofactors: pyridoxal 5'-phosphate
  Location: Cytoplasm
  Evidence for the pathway: by sequence model
